MNXR153838: 1 Pyrroline 4 hydroxy 2 carboxylate aminohydrolase decyclizing

Reaction: 1 pyrroline 4 hydroxy 2 carboxylate (MNXM1091681) + H2O (WATER) = NH4(+) (MNXM729302) + 2,5-dioxopentanoate (MNXM770)
Not balanced or not checked.
Compounds:
- 1 pyrroline 4 hydroxy 2 carboxylate (MNXM1091681; biggM:1py4h3c)
- H2O (WATER; mnx:WATER), H2O, charge 0, SMILES [H]O[H]
- NH4(+) (MNXM729302; chebi:28938), H4N, charge 1, SMILES [H][N+]([H])([H])[H]
- 2,5-dioxopentanoate (MNXM770; chebi:58136), C5H5O4, charge -1, SMILES O=CCCC(=O)C(=O)[O-]

The same reaction in each source database:
- BiGG 1PY4h3cAH (1 Pyrroline 4 hydroxy 2 carboxylate aminohydrolase decyclizing): Ammonium + 2 5 Dioxopentanoate C5H5O4 = H+ + H2O H2O + 1 pyrroline 4 hydroxy 2 carboxylate
